A biochemical reaction

Equation
UDP-alpha-D-galactose + Sucrose <=> UDP + 6F-alpha-D-Galactosylsucrose

Compounds
  UDP (C00015, C9H14N2O12P2)
  UDP-alpha-D-galactose (C00052, C15H24N2O17P2)
  Sucrose (C00089, C12H22O11)
  6F-alpha-D-Galactosylsucrose (C03848, C18H32O16)

Substrate-product pairs
  UDP / UDP-alpha-D-galactose (RC00005)
  Sucrose / 6F-alpha-D-Galactosylsucrose (RC00059)

The reaction described above: UDP-alpha-D-galactose:sucrose 6F-alpha-D-galactosyltransferase
KEGG reaction R00809

Enzymes
  sucrose 6F-alpha-galactosyltransferase (EC 2.4.1.167)

Comment
  Same as: R06130

Cross-references
  RHEA: 10091
